MNXR116396: RXN-10568.c

Reaction: diphosphate + (-)-beta-santalene = (2Z,6Z)-farnesyl diphosphate
Mass and charge balanced.
Compounds:
- diphosphate (MNXM11; chebi:33019), HO7P2, charge -3, SMILES [H]OP(=O)([O-])OP(=O)([O-])[O-]
- (-)-beta-santalene (MNXM3732; chebi:10440), C15H24, charge 0, SMILES C=C1[C@@H]2CC[C@@H](C2)[C@@]1(C)CCC=C(C)C
- (2Z,6Z)-farnesyl diphosphate (MNXM732546; chebi:60374), C15H25O7P2, charge -3, SMILES CC(C)=CCC/C(C)=C\CC/C(C)=C\COP(=O)([O-])OP(=O)([O-])[O-]
EC numbers: 4.2.3; 4.2.3.-

The same reaction in each source database:
- MetaCyc RXN-10568: (2Z,6Z)-farnesyl diphosphate => (-)-beta-santalene + diphosphate
- ModelSEED rxn20952 (RXN-10568.c): (2Z,6Z)-Farnesyl diphosphate = PPi + H+ + beta-Santalene
